Model illustrating possible functions of DGAT1 and DGAT2 in human skeletal muscle cells
Treatment of human skeletal muscle cells with inhibitors of diacylglycerol acyltransferases 1 and 2 to explore isozyme-specific roles on lipid metabolism. Nils G. Løvsletten, et al. Sci Rep. 2020;10:238. PMC6959318, Figure 7

Model illustrating possible functions of DGAT1 and DGAT2 in human skeletal muscle cells. DGAT1 is dominant in human skeletal muscle cells utilizing FAs derived from various sources (exogenously supplied, de novo FA synthesis or FA derived from lipolysis) to generate TAG, both through the monoacylglycerol pathway and the de novo pathway from glycerol-3-P. DGAT2 seems to be specialised only for the synthesis of TAG, involving de novo incorporation of the glycerol moiety into TAG. Moreover, DGAT1 seems to operate at higher substrate concentrations, whereas DGAT2 may esterify substrates at lower concentrations for storage in TAG. Fatty acid oxidation from exogenous FA is regulated by DGAT activities. DAG, diacylglycerol; DGAT, diacylglycerol acyltransferase; FA, fatty acid; Glycerol-3-P, glycerol-3-phosphate; MAG, monoacylglycerol; TAG, triacylglycerol; TAG′ and TAG″, heterogeneous pools of TAG.

Candidate Homo sapiens genes, from OCR of the figure and alias matching: FAS, DGAT1, MAG, DGAT2
